Reaction: H+ + NADPH + O2 + Coumarin <-> H2O + NADP+ + Umbelliferone (SABIO-RK)
MetaNetX Reaction: MNXR102272

Homo sapiens: unspecific monooxygenase (EC 1.14.14.1).
  - NADPH + Coumarin + H+ + O2 => NADP+ + H2O + Umbelliferone; recombinant; pH 7.4, 37 °C; kcat/Km(Coumarin) 2.667e+04 ± 3333 M^-1 s^-1, concentration(unknown compound) 4e-08 M, kcat 0.12 ± 0.003333 s^-1, Km(Coumarin) 4.4e-06 ± 5e-07 M
Homo sapiens: unspecific monooxygenase (EC 1.14.14.1), CYP2A6 (P11509). Source: Kinetic Analysis of Oxidation of Coumarins by Human Cytochrome P450 2A6 (PMID 15665333).
  - H+ + O2 + Coumarin + NADPH => Umbelliferone + H2O + NADP+; tissue liver; recombinant; pH 7.4, 37 °C; Km(Coumarin) 1.8e-06 ± 7e-07 M, concentration(Coumarin) 0 to 5e-05 M, kcat 0.075 ± 0.008 s^-1, concentration(unknown compound) 2.5e-08 M
  - H+ + O2 + Coumarin + NADPH => H2O + NADP+ + Umbelliferone; tissue liver; recombinant; pH 7.4, 37 °C; Km(Coumarin) 1.4e-06 ± 6e-07 M, concentration(Cytochrome b5) 2.5e-08 M, concentration(unknown compound) 2.5e-08 M, concentration(Coumarin) 0 to 5e-05 M, kcat 0.148 ± 0.017 s^-1
Homo sapiens: unspecific monooxygenase (EC 1.14.14.1), CYP2A6 (P11509). Source: Functional characterization of single nucleotide polymorphisms with amino acid substitution in CYP1A2, CYP2A6, and CYP2B6 found in the Japanese population (PMID 15681899).
  - O2 + H+ + NADPH + Coumarin => NADP+ + Umbelliferone + H2O; tissue liver
  - H+ + Coumarin + O2 + NADPH => NADP+ + H2O + Umbelliferone; tissue liver
  - Coumarin + NADPH + H+ + O2 => NADP+ + H2O + Umbelliferone; tissue liver
  values for wildtype isoenzyme CYP2A6, pH 7.25, 37.0 °C: kcat/Km(Coumarin) 1.55e+04 M^-1 s^-1
  values for mutant isoenzyme CYP2A6 Glu419Asp, pH 7.25, 37.0 °C: kcat/Km(Coumarin) 1.64e+04 M^-1 s^-1
  values for mutant isoenzyme CYP2A6 Ile471Thr, pH 7.25, 37.0 °C: kcat/Km(Coumarin) 266.7 M^-1 s^-1
Homo sapiens: unspecific monooxygenase (EC 1.14.14.1), CYP2A6 (P11509). Source: Structures of human microsomal cytochrome P450 2A6 complexed with coumarin and methoxsalen (PMID 16086027).
  - O2 + H+ + NADPH + Coumarin => H2O + NADP+ + Umbelliferone
  values for mutant CYP2A6dH (lacking N-terminal transmembrane signal anchor domain), 37.0 °C: Km(Coumarin) 2.3e-07 M, kcat(Coumarin) 0.18 s^-1
Mus musculus: unspecific monooxygenase (EC 1.14.14.1), Cyp2a5 (P20852). Source: Structural function of residue-209 in coumarin 7-hydroxylase (P450coh). Enzyme-kinetic studies and site-directed mutagenesis (PMID 1885576).
  - NADPH + O2 + Coumarin + H+ => Umbelliferone + H2O + NADP+; rate law Michaelis-Menten; recombinant; pH 7.4; concentration(unknown compound) 2e-08 M, Vmax 0.0545 ± 0.009833 mol s^-1 mol^-1, concentration(Coumarin) 1e-06 to 0.0001 M, Km(Coumarin) 1.9e-06 ± 2e-07 M, concentration(NADPH) 0.0005 M
  - O2 + NADPH + Coumarin + H+ => H2O + NADP+ + Umbelliferone; Km(Coumarin) 8.9e-06 ± 1.9e-06 M, concentration(Enzyme) 2e-08 M, concentration(NADPH) 0.0005 M, concentration(Coumarin) 1e-06 to 0.0001 M, Vmax 0.04333 ± 0.0035 mol s^-1 mol^-1
  - Coumarin + O2 + NADPH + H+ => NADP+ + Umbelliferone + H2O; Km(Coumarin) 4.6e-05 ± 2.2e-06 M, concentration(Enzyme) 2e-08 M, concentration(NADPH) 0.0005 M, concentration(Coumarin) 1e-05 to 0.001 M, Vmax 0.03167 ± 0.0015 mol s^-1 mol^-1
  - Coumarin + O2 + NADPH + H+ => NADP+ + H2O + Umbelliferone; Vmax 0.01567 ± 0.003167 mol s^-1 mol^-1, concentration(NADPH) 0.0005 M, concentration(Enzyme) 2e-08 M, Km(Coumarin) 0.00043 ± 7e-05 M, concentration(Coumarin) 5e-05 to 0.002 M
  - Coumarin + O2 + NADPH + H+ => NADP+ + Umbelliferone + H2O; concentration(NADPH) 0.0005 M, concentration(Enzyme) 2e-08 M, Vmax 0.008333 ± 0.001667 mol s^-1 mol^-1, concentration(Coumarin) 1e-05 to 0.002 M, Km(Coumarin) 0.00035 ± 0.00015 M
  - H+ + NADPH + O2 + Coumarin => H2O + NADP+ + Umbelliferone; concentration(Enzyme) 2e-08 M, Km(Coumarin) 5.2e-05 ± 7.7e-06 M, Vmax 0.0405 ± 0.01517 mol s^-1 mol^-1, concentration(NADPH) 0.0005 M, concentration(Coumarin) 1e-05 to 0.001 M
  - O2 + NADPH + H+ + Coumarin => NADP+ + H2O + Umbelliferone; concentration(Coumarin) 1e-05 to 0.001 M, concentration(Enzyme) 2e-08 M, Vmax 0.08433 ± 0.004 mol s^-1 mol^-1, concentration(NADPH) 0.0005 M, Km(Coumarin) 0.00016 ± 1.7e-05 M
  - NADPH + H+ + Coumarin + O2 => H2O + NADP+ + Umbelliferone; Vmax 0.001717 ± 0.0002667 mol s^-1 mol^-1, concentration(Coumarin) 1e-05 to 0.001 M, Km(Coumarin) 2.26e-05 ± 1.5e-06 M, concentration(NADPH) 0.0005 M, concentration(Enzyme) 2e-08 M
  - NADPH + H+ + Coumarin + O2 => NADP+ + H2O + Umbelliferone; inhibited by 2-Coumaranone; rate law Competitive inhibition; recombinant; pH 7.4; Ki(2-Coumaranone) 4.2e-06 ± 1.3e-06 M, concentration(NADPH) 0.0005 M, concentration(2-Coumaranone) 5e-07 to 3.2e-05 M, concentration(Coumarin) 1e-06 to 0.000128 M, concentration(unknown compound) 2e-08 M
  - O2 + NADPH + H+ + Coumarin => NADP+ + H2O + Umbelliferone; inhibited by 2-Coumaranone; concentration(Enzyme) 2e-08 M, Ki(2-Coumaranone) 9.6e-05 ± 3.2e-05 M, concentration(NADPH) 0.0005 M, concentration(2-Coumaranone) 1e-05 to 0.00027 M, concentration(Coumarin) 1e-05 to 0.00128 M
  - NADPH + H+ + Coumarin + O2 => H2O + NADP+ + Umbelliferone; inhibited by 2-Coumaranone; concentration(Coumarin) 5e-05 to 0.002 M, concentration(NADPH) 0.0005 M, Ki(2-Coumaranone) 0.00064 ± 0.0003 M, concentration(2-Coumaranone) 0.0001 to 0.0008 M, concentration(Enzyme) 2e-08 M
  - O2 + H+ + Coumarin + NADPH => H2O + NADP+ + Umbelliferone; concentration(Enzyme) 1e-07 to 5e-07 M, concentration(Coumarin) 1e-06 to 0.0001 M, Kd(Coumarin) 2.2e-06 ± 1e-07 M
  - NADPH + O2 + Coumarin + H+ => H2O + Umbelliferone + NADP+; concentration(Coumarin) 1e-06 to 0.0001 M, concentration(Enzyme) 1e-07 to 5e-07 M, Kd(Coumarin) 2.1e-06 ± 4e-07 M
  - O2 + H+ + Coumarin + NADPH => NADP+ + Umbelliferone + H2O; concentration(Enzyme) 1e-07 to 5e-07 M, concentration(Coumarin) 1e-05 to 0.001 M, Kd(Coumarin) 1.92e-05 ± 1.3e-06 M
  - H+ + Coumarin + O2 + NADPH => Umbelliferone + NADP+ + H2O; Kd(Coumarin) 0.00046 ± 2.5e-05 M, concentration(Coumarin) 5e-05 to 0.002 M, concentration(Enzyme) 1e-07 to 5e-07 M
  - Coumarin + NADPH + O2 + H+ => Umbelliferone + NADP+ + H2O; concentration(Coumarin) 1e-05 to 0.001 M, Kd(Coumarin) 7.7e-05 ± 1.4e-05 M, concentration(Enzyme) 1e-07 to 5e-07 M
  - NADPH + H+ + Coumarin + O2 => NADP+ + Umbelliferone + H2O; concentration(Enzyme) 1e-07 to 5e-07 M, Kd(Coumarin) 0.000133 ± 5e-05 M, concentration(Coumarin) 1e-05 to 0.001 M
  - NADPH + H+ + Coumarin + O2 => Umbelliferone + H2O + NADP+; concentration(Enzyme) 1e-07 to 5e-07 M, concentration(Coumarin) 1e-05 to 0.001 M, Kd(Coumarin) 0.000135 ± 1.5e-05 M
  - H+ + Coumarin + NADPH + O2 => H2O + NADP+ + Umbelliferone; concentration(Coumarin) 1e-05 to 0.002 M, Kd(Coumarin) 3.6e-05 ± 4e-06 M, concentration(Enzyme) 1e-07 to 5e-07 M